Tagatose-6-phosphate kinase (gene LACC, UniProt Q8DXC2, HMDBP13243); also called Phosphotagatokinase

Organism: Streptococcus agalactiae 2603V/R
EC: 2.7.1.144
Domains: PfkB (PF00294)

Pathways:
D-tagatose 6-phosphate degradation; Galactose metabolism (map00052)

Gene Ontology:
Biological process: lactose catabolic process via tagatose-6-phosphate; D-tagatose 6-phosphate catabolic process
Molecular function: ATP binding; tagatose-6-phosphate kinase activity

References:
PMID 12200547